Defective ALG2 causes CDG-1i

Organism: Homo sapiens
Source: Reactome R-HSA-4549349

Part of: Diseases associated with N-glycosylation of proteins

Alpha 1,3/1,6 mannosyltransferase ALG2 (ALG2) is a bifunctional mannosyltransferase normally tranfers a mannose moiety to the lipid linked oligosaccharide (LLO aka N glycan precursor) which is required for subsequent N glycosylation of proteins. Defects in ALG2 can cause congenital disorder of glycosylation 1i (ALG2-CDG, previously known as CDG1i; MIM:607906), a multisystem disorder characterised by under glycosylated serum glycoproteins. CDG type 1 diseases result in a wide phenotypic spectrum, from poor neurological development, psychomotor retardation and dysmorphic features to hypotonia, coagulation abnormalities and immunodeficiency (Thiel et al. 2003). Defect in ALG2 can also cause congenital myasthenic syndrome (ALG2-CMS), which is due to a defect in neuromuscular signal transmission (Cossins et al. 2013). The most commonly affected muscles include proximal limb muscles. Mutations causing ALG2-CMS include p.V68G and p.72_75delinsSPR (Cossins et al. 2013).
Evidence (PubMed): 23404334, 12684507

Steps:

Step 1: Defective ALG2 does not transfer a second Man to N-glycan precursor
Alpha 1,3/1,6 mannosyltransferase ALG2 (ALG2) is a bifunctional mannosyltransferase which normally transfers a mannose moiety to the lipid linked oligosaccharide (LLO aka N glycan precursor) which is required for subsequent N glycosylation of proteins. Defects in ALG2 can cause congenital disorder of glycosylation 1i (ALG2-CDG, previously known as CDG1i; MIM:607906), a multisystem disorder characterised by under glycosylated serum glycoproteins. Two mutations causing ALG2-CDG have been identified in a patient; a compound heterozygote where one mutation is a 1-bp deletion (G) at 1040 (p.G347Vfs*27) and the other a G-T transversion at 393 (not shown) (Thiel et al. 2003). Defect in ALG2 can also cause congenital myasthenic syndrome (ALG2-CMS), which is due to a defect in neuromuscular signal transmission (Cossins et al., 2013). The most commonly affected muscles include proximal limb muscles. Mutations causing ALG2-CMS include p.V68G and p.72_75delinsSPR (Cossins et al., 2013).
Failed reaction: it does not take place, and no products form. Normal inputs: GDP-Man [cytosol] + MDCDD [cytoplasmic side of endoplasmic reticulum membrane]
Defective catalyst: ALG2 mutants [endoplasmic reticulum membrane], lacking its normal alpha-1,3-mannosyltransferase activity (EC 2.4.1)
Where:
  GDP-Man = GDP-alpha-D-mannose(2-)
  MDCDD = beta-D-mannosyldiacetylchitobiosyldiphosphodolichol
  ALG2 mutants = any of ALG2 G347Vfs*27, ALG2 V68G, ALG2 72_75delinsSPR
  ALG2 G347Vfs*27: with Replacement of residues 347 to 372 by VDPWSPLTTVSQGFCVSLTRCTSQKQ
  ALG2 72_75delinsSPR: with Replacement of residues 72 to 75 by SPR
Evidence (PubMed): 12684507

Genes (1): ALG2